Reactions and enzymes of one metabolic pathway
- glutamate decarboxylase (EC 4.1.1.15) [Homo sapiens GAD1, GAD2; Mus musculus Gad1, Gad2; Saccharomyces cerevisiae S288C GAD1; Escherichia coli K-12 gadA, gadB; Arabidopsis thaliana GAD1, GAD2, GAD3, GAD4, GAD5]; sulfinoalanine decarboxylase (EC 4.1.1.29) [Homo sapiens CSAD, GADL1; Mus musculus Csad, Gadl1]: 3-sulfino-L-alanine = hypotaurine + CO2
   note: natural substrates
   ids: KEGG R02466; MetaCyc SULFINOALANINE-DECARBOXYLASE-RXN; SABIO-RK 2399; BRENDA BR288
- no enzyme assigned; spontaneous reaction (EC 0.0.0.0): 3-Sulfino-L-alanine + H2O + NAD+ = L-cysteate + NADH + H+
   note: cysteinesulfinic acid dehydrogenase; natural substrates
   ids: KEGG R02434; MetaCyc RXN-18356; BRENDA BR53394
- cystine reductase (EC 1.8.1.6); glutathione-cystine transhydrogenase (EC 1.8.4.4); adenylyl-sulfate reductase (glutathione) (EC 1.8.4.9) [Arabidopsis thaliana APR1, APR2, APR3]: 2 glutathione + cystine = glutathione disulfide + 2 cysteine
   note: natural substrates
   ids: KEGG R01109,R01113; MetaCyc 1.8.4.4-RXN; BRENDA BR37026
- cystathionine beta-synthase (EC 4.2.1.22) [Homo sapiens CBS; Mus musculus Cbs; Saccharomyces cerevisiae S288C CYS4]; cysteine synthase (EC 2.5.1.47) [Saccharomyces cerevisiae S288C MET17, MCY1, HSU1; Escherichia coli K-12 cysK, cysM; Arabidopsis thaliana DES1, CYSC1, CYSD1, CYSD2, OASA1, OASC, OASB; Bacillus subtilis subsp. subtilis str. 168 cysK, ytkP]: L-serine + L-homocysteine = L-cystathionine + H2O
   note: multi-step reaction (hydro-lyase, L-homocysteine-lyase); natural substrates, multi-step reaction
   ids: KEGG R01289,R01290; MetaCyc CYSTATHIONINE-BETA-SYNTHASE-RXN; SABIO-RK 1504,1505; BRENDA BR406
- serine O-acetyltransferase (EC 2.3.1.30) [Escherichia coli K-12 cysE; Arabidopsis thaliana SAT1, SAT2, SAT3, SAT4, SAT5; Bacillus subtilis subsp. subtilis str. 168 cysE]: acetyl-CoA + L-serine = CoA + O-acetyl-L-serine
   note: natural substrates
   ids: KEGG R00586; MetaCyc SERINE-O-ACETTRAN-RXN; SABIO-RK 986; BRENDA BR44030
- proline-tRNA ligase (EC 6.1.1.15) [Homo sapiens EPRS1, PARS2; Mus musculus Eprs1, Pars2; Saccharomyces cerevisiae S288C AIM10, YHR020W; Escherichia coli K-12 proS; Arabidopsis thaliana At3g62120, OVA6; Bacillus subtilis subsp. subtilis str. 168 proS]; cysteine-tRNA ligase (EC 6.1.1.16) [Homo sapiens CARS1, CARS2; Mus musculus Cars1, Cars2; Saccharomyces cerevisiae S288C YNL247W; Escherichia coli K-12 cysS; Arabidopsis thaliana At3g56300, At5g38830, SYCO; Bacillus subtilis subsp. subtilis str. 168 cysS]: ATP + L-cysteine + tRNACys = AMP + diphosphate + L-cysteinyl-tRNACys
   note: natural substrates
   ids: KEGG R03650; MetaCyc CYSTEINE--TRNA-LIGASE-RXN; SABIO-RK 405; BRENDA BR46
- aspartate transaminase (EC 2.6.1.1) [Homo sapiens GOT1L1, GOT1, GOT2; Mus musculus Got1l1, Got1, Got2; Saccharomyces cerevisiae S288C AAT2, AAT1; Escherichia coli K-12 aspC; Arabidopsis thaliana ASP1, ASP2, ASP3, ASP4, ASP5, PAT; Bacillus subtilis subsp. subtilis str. 168 aspB, yhdR]; cysteine transaminase (EC 2.6.1.3) [Homo sapiens GOT1, CISD1; Mus musculus Got1, Cisd1]; tyrosine transaminase (EC 2.6.1.5) [Homo sapiens TAT; Mus musculus Tat; Arabidopsis thaliana ISS1, TAT]; aromatic-amino-acid transaminase (EC 2.6.1.57) [Saccharomyces cerevisiae S288C ARO8, ARO9; Escherichia coli K-12 tyrB]: L-cysteine + 2-oxoglutarate = mercaptopyruvate + L-glutamate
   note: natural substrates
   ids: KEGG R00895,R00896; MetaCyc CYSTEINE-AMINOTRANSFERASE-RXN; BRENDA BR47681
-  (EC 2.6.1); aspartate transaminase (EC 2.6.1.1) [Homo sapiens GOT1L1, GOT1, GOT2; Mus musculus Got1l1, Got1, Got2; Saccharomyces cerevisiae S288C AAT2, AAT1; Escherichia coli K-12 aspC; Arabidopsis thaliana ASP1, ASP2, ASP3, ASP4, ASP5, PAT; Bacillus subtilis subsp. subtilis str. 168 aspB, yhdR]; cysteine transaminase (EC 2.6.1.3) [Homo sapiens GOT1, CISD1; Mus musculus Got1, Cisd1]; cysteine-conjugate transaminase (EC 2.6.1.75): L-cysteine sulfinic acid + 2-oxoglutarate = 2-oxo-3-sulfinopropionic acid + L-glutamate
   note: natural substrates
   ids: KEGG R02619; MetaCyc 3-SULFINOALANINE-AMINOTRANSFERASE-RXN; SABIO-RK 2523; BRENDA BS356302
- D-cysteine desulfhydrase (EC 4.4.1.15) [Escherichia coli K-12 dcyD; Arabidopsis thaliana DCD, At3g26115]: D-cysteine + H2O = sulfide + NH3 + pyruvate
   note: natural substrates
   ids: KEGG R01874; MetaCyc DCYSDESULF-RXN; BRENDA BR48361
- cysteine synthase (EC 2.5.1.47) [Saccharomyces cerevisiae S288C MET17, MCY1, HSU1; Escherichia coli K-12 cysK, cysM; Arabidopsis thaliana DES1, CYSC1, CYSD1, CYSD2, OASA1, OASC, OASB; Bacillus subtilis subsp. subtilis str. 168 cysK, ytkP]; O-phosphoserine sulfhydrylase (EC 2.5.1.65): O-phospho-L-serine + hydrogen sulfide = L-cysteine + phosphate
   note: natural substrates
   ids: KEGG R07274; MetaCyc 2.5.1.65-RXN; SABIO-RK 7293; BRENDA BR48518
-  (EC SPONTANEOUS); spontaneous reaction (EC 0.0.0.0);  (EC 3.13.1): H2O + 3-sulfinylpyruvate = H+ + pyruvate + sulfite
   note: non-enzymatic; natural substrates
   ids: KEGG R04861; MetaCyc 3-SULFINYL-PYRUVATE-SPON-RXN; BRENDA BR52888
- O-acetylhomoserine aminocarboxypropyltransferase (EC 2.5.1.49) [Saccharomyces cerevisiae S288C MET17, HSU1]: O-acetyl-L-homoserine + H2S = L-homocysteine + acetic acid
   note: natural substrates
   ids: KEGG R01287; MetaCyc ACETYLHOMOSER-CYS-RXN; BRENDA BS354674
- thiosulfate sulfurtransferase (EC 2.8.1.1) [Homo sapiens TST; Mus musculus Tst; Saccharomyces cerevisiae S288C RDL2; Escherichia coli K-12 glpE, pspE, ygaP, ynjE; Arabidopsis thaliana STR16, STR18, STR1, STR2]; 3-mercaptopyruvate sulfurtransferase (EC 2.8.1.2) [Homo sapiens MPST; Mus musculus Mpst; Saccharomyces cerevisiae S288C TUM1; Escherichia coli K-12 sseA; Arabidopsis thaliana STR1, STR2]: 3-mercaptopyruvate + cyanide = pyruvate + thiocyanate
   note: natural substrates
   ids: SABIO-RK 2944; BRENDA BS360032
- flavin-containing monooxygenase (EC 1.14.13.8) [Homo sapiens FMO1, FMO3, FMO5; Mus musculus Fmo1, Fmo3, Fmo5]: hypotaurine + H2O + NAD+ = taurine + NADH + H+
   note: natural substrates
   ids: BRENDA BR37006
- L-cysteate sulfo-lyase (EC 4.4.1.25): L-cysteate + H2O = hydrogensulfite + pyruvate + NH3
   note: natural substrates
   ids: KEGG R07634; MetaCyc 4.4.1.25-RXN; BRENDA BR48705
- cystathionine gamma-lyase (EC 4.4.1.1) [Homo sapiens CTH; Mus musculus Cth; Saccharomyces cerevisiae S288C CYS3; Arabidopsis thaliana DES1; Bacillus subtilis subsp. subtilis str. 168 mccB]; cystathionine gamma-synthase (EC 2.5.1.48) [Saccharomyces cerevisiae S288C STR2, YML082W; Escherichia coli K-12 metB]: L-cystathionine + H2O = L-cysteine + 2-oxobutanoate + NH3
   note: multi-step reaction (see R08632+R08637); natural substrates, multi-step reaction
   ids: KEGG R01001; MetaCyc RXN-15130; SABIO-RK 1294; BRENDA BR3435
- S-sulfo-L-cysteine synthase (O-acetyl-L-serine-dependent) (EC 2.5.1.144) [Arabidopsis thaliana CS26]; cysteine synthase (EC 2.5.1.47) [Saccharomyces cerevisiae S288C MET17, MCY1, HSU1; Escherichia coli K-12 cysK, cysM; Arabidopsis thaliana DES1, CYSC1, CYSD1, CYSD2, OASA1, OASC, OASB; Bacillus subtilis subsp. subtilis str. 168 cysK, ytkP]; O-acetylhomoserine aminocarboxypropyltransferase (EC 2.5.1.49) [Saccharomyces cerevisiae S288C MET17, HSU1]; O-phosphoserine sulfhydrylase (EC 2.5.1.65); cystathionine beta-synthase (EC 4.2.1.22) [Homo sapiens CBS; Mus musculus Cbs; Saccharomyces cerevisiae S288C CYS4]; pyrazolylalanine synthase (EC 4.2.1.50); L-3-cyanoalanine synthase (EC 4.4.1.9) [Arabidopsis thaliana CYSC1, CYSD1, CYSD2]: O-acetyl-L-serine + hydrogen sulfide = L-cysteine + acetate
   note: natural substrates
   ids: KEGG R00897; MetaCyc ACSERLY-RXN; SABIO-RK 1220,9651; BRENDA BR47463,BS370451
- cysteine lyase (EC 4.4.1.10): L-cysteine + sulfite = L-cysteate + hydrogen sulfide
   note: natural substrates
   ids: KEGG R00901; MetaCyc CYSTEINE-LYASE-RXN; BRENDA BR3436
- no enzyme assigned; cysteine dioxygenase (EC 1.13.11.20) [Homo sapiens CDO1; Mus musculus Cdo1; Arabidopsis thaliana PCO1, PCO2, PCO3, PCO4, PCO5; Bacillus subtilis subsp. subtilis str. 168 cdoA]; L-cysteinyl-L-histidinylsulfoxide synthase (EC 1.14.99.52): L-cysteine + O2 = 3-sulfinoalanine
   note: natural substrates
   ids: KEGG R00893; MetaCyc CYSTEINE-DIOXYGENASE-RXN; SABIO-RK 1216,14729; BRENDA BR40484
- cystine reductase (EC 1.8.1.6): 2 L-cysteine + NAD+ = L-cystine + NADH + H+
   note: natural substrates
   ids: KEGG R00892; MetaCyc CYSTINE-REDUCTASE-NADH-RXN; BRENDA BR40533
- cystathionine gamma-lyase (EC 4.4.1.1) [Homo sapiens CTH; Mus musculus Cth; Saccharomyces cerevisiae S288C CYS3; Arabidopsis thaliana DES1; Bacillus subtilis subsp. subtilis str. 168 mccB]; methionine gamma-lyase (EC 4.4.1.11) [Arabidopsis thaliana MGL]; cysteine-S-conjugate beta-lyase (EC 4.4.1.13) [Homo sapiens KYAT1, KYAT3; Mus musculus Kyat1, Kyat3; Saccharomyces cerevisiae S288C IRC7, STR3; Escherichia coli K-12 malY, metC; Arabidopsis thaliana At3g57050; Bacillus subtilis subsp. subtilis str. 168 patB, metC]; L-cysteine desulfidase (EC 4.4.1.28) [Escherichia coli K-12 metC; Arabidopsis thaliana LCD]; dimethylpropiothetin dethiomethylase (EC 4.4.1.3): L-cysteine + H2O = sulfide + NH3 + pyruvate
   note: natural substrates
   ids: KEGG R00782; MetaCyc LCYSDESULF-RXN; SABIO-RK 1131; BRENDA BR51143
Gene names in square brackets are Swiss-Prot proteins with that EC number.

Pathway: cysteine metabolism (BRENDA pathway; reactions matched in BKMS-react)